Ortholog: 2-oxoglutarate-dependent dioxygenase
KEGG ortholog K18565
Symbol: thnG, cmmG
EC: 1.14.20.-

Reactions catalysed
2,3-Dihydrothienamycin + 2-Oxoglutarate + Oxygen <=> Thienamycin + Succinate + CO2 + H2O (R10740)
Epithienamycin F + 2-Oxoglutarate + Oxygen <=> Epithienamycin E + Succinate + CO2 + H2O (R10741)
Epithienamycin E + 2-Oxoglutarate + Oxygen <=> MM 4550 + Succinate + CO2 (R10742)

Pathways
Carbapenem biosynthesis (map00332)
Biosynthesis of secondary metabolites (map01110)

Cross-references
COG: COG5285

References
Bodner MJ et al. Non-heme iron oxygenases generate natural structural diversity in carbapenem antibiotics. J Am Chem Soc 132:12-3 (2010) doi:10.1021/ja907320n
Rodriguez M et al. Mutational analysis of the thienamycin biosynthetic gene cluster from Streptomyces cattleya. Antimicrob Agents Chemother 55:1638-49 (2011) doi:10.1128/AAC.01366-10
Li R et al. Identification and characterization of the carbapenem MM 4550 and its gene cluster in Streptomyces argenteolus ATCC 11009. Chembiochem 15:320-31 (2014) doi:10.1002/cbic.201300319
